MNXR109337: thebaine,2-oxoglutarate:oxygen oxidoreductase (6-O-demethylating)

Reaction: formaldehyde (MNXM1364673) + CO2 (MNXM13) + neopinone (MNXM2268) + succinate (MNXM25) = 2-oxoglutarate (MNXM1368744) + thebaine (MNXM2564) + O2 (MNXM735438)
Mass and charge balanced.
Compounds:
- formaldehyde (MNXM1364673; chebi:16842), CH2O, charge 0, SMILES [H]C([H])=O
- CO2 (MNXM13; chebi:16526), CO2, charge 0, SMILES O=C=O
- neopinone (MNXM2268; chebi:59950), C18H20NO3, charge 1, SMILES COC1=CC=C2C[C@@H]3C4=CCC(=O)[C@@H]5OC1=C2[C@]45CC[NH+]3C
- succinate (MNXM25; chebi:30031), C4H4O4, charge -2, SMILES O=C([O-])CCC(=O)[O-]
- 2-oxoglutarate (MNXM1368744; chebi:16810), C5H4O5, charge -2, SMILES O=C([O-])CCC(=O)C(=O)[O-]
- thebaine (MNXM2564; chebi:59953), C19H22NO3, charge 1, SMILES COC1=CC=C2C[C@@H]3C4=CC=C(OC)[C@@H]5OC1=C2[C@]45CC[NH+]3C
- O2 (MNXM735438; chebi:15379), O2, charge 0, SMILES O=O
EC numbers: 1.14.11.31 (thebaine 6-O-demethylase)

The same reaction in each source database:
- KEGG R05126 (thebaine,2-oxoglutarate:oxygen oxidoreductase (6-O-demethylating)): Thebaine + 2-Oxoglutarate + Oxygen <=> Neopinone + Formaldehyde + Succinate + CO2
- MetaCyc RXN-8147: thebaine + 2-oxoglutarate + dioxygen => neopinone + formaldehyde + succinate + CO2
- Rhea 27477: thebaine + 2-oxoglutarate + O2 = neopinone + formaldehyde + succinate + CO2
- ModelSEED rxn39484 (thebaine,2-oxoglutarate:oxygen oxidoreductase (6-O-demethylating)): O2 + 2-Oxoglutarate + Thebaine = CO2 + Succinate + Formaldehyde + Neopinone
